pyridoxaminium(1+) (Homo sapiens): relations recorded in Recon X
Pathway Commons derived these pairs by rule from the database's reactions. Any PMIDs belong to those reactions, and may not test the pair.

pyridoxaminium(1+) is produced from ammonium [PMID 6088736, 9601034]; hydrogen peroxide [PMID 6088736, 9601034]; pyridoxal [PMID 6088736, 9601034]; pyridoxamine 5'-phosphate(1-) [PMID 6380540, 14522954].
pyridoxaminium(1+) is used to produce ammonium [PMID 6088736, 9601034]; hydrogen peroxide [PMID 6088736, 9601034]; pyridoxal [PMID 6088736, 9601034]; pyridoxamine 5'-phosphate(1-).